OptFlux repository model iAK692: D-Lactose exchange
Organism: an organism that the file does not name
2 reactions.

- D-Lactose [cytosol] <-> D-Lactose [extra_organism]. Lactex, no gene assigned. Closed in the default model.
Boundary reactions, extra_organism, closed by default: D-Lactose.